NAD(+) biosynthesis in Dehalococcoides mccartyi (strain ATCC BAA-2266 / KCTC 15142 / 195) (Dehalococcoides ethenogenes (strain 195))

Class: Cofactor biosynthesis

Sub-pathway: deamido-NAD(+) from nicotinate D-ribonucleotide
Step 1 of 1: Probable nicotinate-nucleotide adenylyltransferase, gene nadD (DET0003), UniProt Q3ZAJ1, EC 2.7.7.18
  nicotinate beta-D-ribonucleotide + ATP + H(+) = deamido-NAD(+) + diphosphate [RHEA:22860]
  Function: Catalyzes the reversible adenylation of nicotinate mononucleotide (NaMN) to nicotinic acid adenine dinucleotide (NaAD).
  Evidence for the pathway: by sequence model

Sub-pathway: quinolinate from iminoaspartate
Step 1 of 1: Quinolinate synthase, gene nadA (DET1590), UniProt Q3Z663, EC 2.5.1.72
  iminosuccinate + dihydroxyacetone phosphate => quinolinate + phosphate + 2 H2O + H(+) [RHEA:25888]
  Cofactors: [4Fe-4S] cluster
  Location: Cytoplasm
  Function: Catalyzes the condensation of iminoaspartate with dihydroxyacetone phosphate to form quinolinate.
  Evidence for the pathway: by sequence model
